MNXR194092: reaction in the MetaNetX namespace

Reaction: H(+) (MNXM1) + O2 (MNXM735438) + NADPH (MNXM738702) + 9,10-dihydroxy-7-methoxy-3-(2-oxopropyl)-1H-benzo[g]isochromen-1-one (MNXM748197) = NADP(+) (MNXM5) + methyl 2-[(3S)-9,10-dihydroxy-7-methoxy-1-oxo-1H,3H,4H-naphtho[2,3-c]pyran-3-yl]acetate (MNXM748199) + H2O (WATER)
Mass and charge balanced.

The same reaction in each source database:
- Rhea 62868: 9,10-dihydroxy-7-methoxy-3-(2-oxopropyl)-1H-benzo[g]isochromen-1-one + NADPH + O2 + H(+) = methyl 2-[(3S)-9,10-dihydroxy-7-methoxy-1-oxo-1H,3H,4H-naphtho[2,3-c]pyran-3-yl]acetate + NADP(+) + H2O
